# (9Z)-hexadec-9-enoyl-CoA:[Wnt]-L-serine O-hexadecenoyltransferase
KEGG reaction R11201

Equation:
Palmitoleoyl-CoA + [Wnt]-L-serine <=> CoA + [Wnt]-O-(9Z)-hexadec-9-enoyl-L-serine

Compounds:
* CoA (C00010, C21H36N7O16P3S)
* Palmitoleoyl-CoA (C21072, C37H64N7O17P3S)
* [Wnt]-O-(9Z)-hexadec-9-enoyl-L-serine (C21171, C20H34N2O4R2)
* [Wnt]-L-serine (C21172, C4H6N2O3R2)

Substrate-product pairs:
* CoA / Palmitoleoyl-CoA (RC00004)
* [Wnt]-O-(9Z)-hexadec-9-enoyl-L-serine / [Wnt]-L-serine (RC00041)

Enzymes:
* [Wnt protein] O-palmitoleoyl transferase (EC 2.3.1.250)

Orthologs:
* O-palmitoleoyl transferase (PORCN, K00181): human PORCN

Cross-references:
* RHEA: 45339
